astaxanthin biosynthesis (flowering plants) (MetaCyc pathway; reactions matched in BKMS-react)

1. canthaxanthin + 2 reduced ferredoxin [iron-sulfur] cluster + H+ + O2 = adonirubin + 2 oxidized ferredoxin [iron-sulfur] cluster + H2O
   enzyme: beta-carotene 3-hydroxylase (EC 1.14.15.24) [Arabidopsis thaliana BETA-OHASE 1, BETA-OHASE 2]; no enzyme assigned
   note: beta-carotene hydroxylase(crtZ); natural substrates, generic, protein
   ids: KEGG R07568; MetaCyc RXN-8186; BRENDA BS416742,BS416744
2. phoenicoxanthin + 4 reduced ferredoxin [iron-sulfur] cluster + 2 H+ + 2 O2 = astaxanthin + 4 oxidized ferredoxin [iron-sulfur] cluster + 2 H2O
   enzyme: no enzyme assigned; beta-carotene 3-hydroxylase (EC 1.14.15.24) [Arabidopsis thaliana BETA-OHASE 1, BETA-OHASE 2]
   note: beta-carotene hydroxylase(crtZ); natural substrates, generic, protein
   ids: KEGG R07572; MetaCyc RXN-8187; BRENDA BS417476
3. isocryptoxanthin + dioxygen + reduced ferredoxin [iron-sulfur] cluster + H+ = isozeaxanthin + H2O + oxidized ferredoxin [iron-sulfur] cluster
   enzyme:  (EC 1.14.15)
   note: natural substrates, generic, protein
   ids: MetaCyc RXN-16414
4. 4'-hydroxyechinenone + oxidized electron carrier = 3,4,3,4'-tetradehydroisozeaxanthin + reduced two electron carrier
   enzyme:  (EC 1.1.99)
   note: natural substrates, generic
   ids: MetaCyc RXN-16409
5. 4'-hydroxyechinenone + oxidized electron carrier = canthaxanthin + reduced two electron carrier
   enzyme:  (EC 1.1.99)
   note: natural substrates, generic
   ids: MetaCyc RXN-16410
6. beta-carotene + dioxygen + reduced two electron carrier = isocryptoxanthin + H2O + oxidized electron carrier
   enzyme: no enzyme assigned
   note: natural substrates, generic
   ids: MetaCyc RXN-16413
7. isozeaxanthin + oxidized electron carrier = 3,4-didehydroisozeaxanthin + reduced two electron carrier
   enzyme:  (EC 1.3.99)
   note: natural substrates, generic
   ids: MetaCyc RXN-16411
8. 3,4-didehydroisozeaxanthin + oxidized electron carrier = 3,4,3,4'-tetradehydroisozeaxanthin + reduced two electron carrier
   enzyme:  (EC 1.3.99)
   note: natural substrates, generic
   ids: MetaCyc RXN-16412
Gene names in square brackets are Swiss-Prot proteins with that EC number.